Possible Mus musculus genes, matched automatically to the figure's text: ac, gs, Gs

Caption: The cAMP/PI3K/AKT signaling pathway promotes hepatocyte proliferation and survival
Paper: Steamed Panax notoginseng Saponins Ameliorate Cyclophosphamide-Induced Anemia by Attenuating Gut-Liver Injury and Activating the cAMP/PI3K/AKT Signaling Pathway. Cuiping Xu, et al. Nutrients. 2025 Nov;17(21). PMC12608177, F9
Pathway figure: Steamed Panax notoginseng Saponins Ameliorate Cyclophosphamide-Induced Anemia by Attenuating Gut-Liver Injury and Activating the cAMP/PI3K/AKT Signaling Pathway
